# Pahutoxin
KEGG compound C16889

Properties:
- Formula: C23H46NO4. Cl
- Exact mass: 435.3115
- Mol weight: 436.07

Cross-references:
- CAS: 27742-14-9
- PubChem: 96023392
- ChEBI: 80781
- NIKKAJI: J2.805.605B
